NANOG (Homo sapiens): relations recorded in PhosphoSitePlus

NANOG has its phosphorylation controlled by BRAF [PMID 30595535]; CDK1 [PMID 24678451]; MAPK1 [PMID 24678451]; PRKCE [PMID 23708658, 24678451, 27880719, 30728896]; PTK2 [PMID 22493428].